EC 4.2.3.154: demethyl-4-deoxygadusol synthase

Reaction catalysed:
- D-sedoheptulose 7-phosphate = (R)-demethyl-4-deoxygadusol + phosphate + H2O + H(+)
Comments:
- The enzyme, characterized from the cyanobacterium Nostoc punctiforme PCC 73102, is involved in the biosynthesis of the sunscreen compound shinorine. cf. EC 4.2.3.152 and EC 4.2.3.155.
Class: Lyases (EC 4.-.-.-) > Carbon-oxygen lyases (EC 4.2.-.-) > Acting on phosphates (EC 4.2.3.-)
Rhea reactions: D-sedoheptulose 7-phosphate = (R)-demethyl-4-deoxygadusol + phosphate + H2O + H(+) (RHEA:49560)
Cofactors recorded on its proteins: NAD(+) (2), Co(2+) (2), Zn(2+) (2)

Swiss-Prot proteins (2 in 2 organisms):
- Nostoc punctiforme (strain ATCC 29133 / PCC 73102): Npun_R5600 (B2J6X9)
- Trichormus variabilis (strain ATCC 29413 / PCC 7937) (Anabaena variabilis): Ava_3858 (Q3M6C3)
